Organism: Bos taurus
Type: enzyme
General function: Involved in calcium ion binding
Specific function: In presence of calcium ions, it binds to surfactant phospholipids and contributes to lower the surface tension at the air-liquid interface in the alveoli of the mammalian lung and is essential for normal respiration. Enhances the expression of MYO18A/SP-R210 on alveolar macrophages.

Associated metabolites:
Sucrose

Protein: Pulmonary surfactant-associated protein A (gene SFTPA1, UniProt Q6RXL1, BMDBP02015)